dioscin
Rattus norvegicus, Comparative Toxicogenomics Database, MeSH C019357

Dioscin results in increased expression of mRNA:
- Nr0b2, Slco1a1, SLCO1A2, Slco1b2 (PMID 27317372)

Dioscin results in decreased expression of:
- ABCB1 (PMID 24680847)

Interactions in context:
- dioscin promotes the reaction [1-Naphthylisothiocyanate results in increased expression of ABCB11 mRNA] (PMID 27317372)
- dioscin promotes the reaction [1-Naphthylisothiocyanate results in increased expression of ABCB11 protein] (PMID 27317372)
- dioscin promotes the reaction [1-Naphthylisothiocyanate results in increased expression of ABCC2 mRNA] (PMID 27317372)
- dioscin promotes the reaction [1-Naphthylisothiocyanate results in increased expression of ABCC2 protein] (PMID 27317372)
- dioscin inhibits the reaction [Ethanol results in decreased expression of ACADM protein] (PMID 24146112)
- dioscin inhibits the reaction [Ethanol results in decreased expression of ACADS protein] (PMID 24146112)
- dioscin inhibits the reaction [Ethanol results in decreased expression of ACOX1 mRNA] (PMID 24146112)
- dioscin inhibits the reaction [Ethanol results in decreased expression of ACSL1 protein] (PMID 24146112)
- dioscin inhibits the reaction [Ethanol results in decreased expression of ACSL5 protein] (PMID 24146112)
- dioscin inhibits the reaction [Ethanol results in decreased expression of ALDH7A1 protein] (PMID 24146112)
- dioscin inhibits the reaction [Ethanol results in increased expression of ATF6 protein] (PMID 24146112)
- dioscin inhibits the reaction [Ethanol results in increased expression of CASP3 protein] (PMID 24146112)
- dioscin inhibits the reaction [Ethanol results in increased expression of CASP9 protein] (PMID 24146112)
- dioscin inhibits the reaction [Ethanol results in decreased expression of CPT1A mRNA] (PMID 24146112)
- dioscin inhibits the reaction [Ethanol results in increased expression of and results in increased activity of CYP2E1 protein] (PMID 24146112)
- dioscin inhibits the reaction [Ethanol results in increased expression of DGAT1 mRNA] (PMID 24146112)
- dioscin inhibits the reaction [Ethanol results in increased expression of DGAT2 mRNA] (PMID 24146112)
- dioscin inhibits the reaction [1-Naphthylisothiocyanate results in increased expression of GPT protein] (PMID 27317372)
- dioscin inhibits the reaction [Ethanol results in decreased expression of GSR protein] (PMID 24146112)
- dioscin inhibits the reaction [Doxorubicin results in increased expression of HMGB1 protein] (PMID 28082111)
- dioscin inhibits the reaction [Doxorubicin results in decreased expression of HMOX1 protein] (PMID 28082111)
- dioscin inhibits the reaction [Ethanol results in increased expression of HSPA5 protein] (PMID 24146112)
- dioscin inhibits the reaction [Doxorubicin results in increased expression of IL1B mRNA] (PMID 28082111)
- NR1H4 protein affects the reaction [dioscin inhibits the reaction [Doxorubicin results in increased expression of IL1B mRNA]] (PMID 28082111)
- dioscin inhibits the reaction [Doxorubicin results in increased expression of IL6 mRNA] (PMID 28082111)
- dioscin inhibits the reaction [Ethanol results in increased expression of IL6 mRNA] (PMID 24146112)
- NR1H4 protein affects the reaction [dioscin inhibits the reaction [Doxorubicin results in increased expression of IL6 mRNA]] (PMID 28082111)
- dioscin inhibits the reaction [Doxorubicin results in increased expression of KEAP1 protein] (PMID 28082111)
- dioscin inhibits the reaction [Ethanol results in increased expression of KRT18 protein] (PMID 24146112)
- dioscin inhibits the reaction [Ethanol results in increased phosphorylation of MAPK1 protein] (PMID 24146112)
- dioscin inhibits the reaction [Ethanol results in increased phosphorylation of MAPK3 protein] (PMID 24146112)
- dioscin inhibits the reaction [Doxorubicin results in decreased expression of and affects the localization of NFE2L2 protein] (PMID 28082111)
- NR1H4 protein affects the reaction [dioscin inhibits the reaction [Doxorubicin results in decreased expression of NFE2L2 protein]] (PMID 28082111)
- dioscin promotes the reaction [1-Naphthylisothiocyanate results in increased expression of NR0B2 mRNA] (PMID 27317372)
- dioscin inhibits the reaction [Doxorubicin results in decreased expression of NR1H4 protein] (PMID 28082111)
- NR1H4 protein affects the reaction [dioscin inhibits the reaction [Doxorubicin results in increased expression of RELA protein]] (PMID 28082111)
- NR1H4 protein affects the reaction [dioscin inhibits the reaction [Doxorubicin results in increased expression of TNF mRNA]] (PMID 28082111)
- dioscin inhibits the reaction [Ethanol results in increased expression of PARP1 protein] (PMID 24146112)
- dioscin inhibits the reaction [Ethanol results in decreased expression of PPARA protein] (PMID 24146112)
- dioscin inhibits the reaction [Doxorubicin results in increased expression of RELA protein] (PMID 28082111)
- dioscin inhibits the reaction [1-Naphthylisothiocyanate results in decreased expression of SLC10A1 mRNA] (PMID 27317372)
- dioscin inhibits the reaction [1-Naphthylisothiocyanate results in decreased expression of SLCO1A1 mRNA] (PMID 27317372)
- dioscin inhibits the reaction [1-Naphthylisothiocyanate results in decreased expression of SLCO1A1 protein] (PMID 27317372)
- dioscin inhibits the reaction [1-Naphthylisothiocyanate results in decreased expression of SLCO1B2 mRNA] (PMID 27317372)
- dioscin inhibits the reaction [1-Naphthylisothiocyanate results in decreased expression of SLCO1B2 protein] (PMID 27317372)
- dioscin inhibits the reaction [Doxorubicin results in increased expression of TNF mRNA] (PMID 28082111)
- dioscin inhibits the reaction [Ethanol results in increased expression of TNF mRNA] (PMID 24146112)
- dioscin inhibits the reaction [Ethanol results in increased expression of TRP53 protein] (PMID 24146112)

Effects on cell and tissue processes:
- dioscin inhibits the reaction [Doxorubicin results in increased apoptotic chromosome condensation], in Kidney, Epithelial Cells, Cell Line (PMID 28082111)
- NR1H4 protein affects the reaction [dioscin inhibits the reaction [Doxorubicin results in increased apoptotic chromosome condensation]], in Kidney, Epithelial Cells, Cell Line (PMID 28082111)
- dioscin inhibits the reaction [Doxorubicin results in decreased cell population proliferation], in Kidney, Epithelial Cells, Cell Line (PMID 28082111)
- dioscin inhibits the reaction [NR1H4 mutant form promotes the reaction [Doxorubicin results in decreased cell population proliferation]], in Kidney, Epithelial Cells, Cell Line (PMID 28082111)
- dioscin inhibits the reaction [Doxorubicin results in decreased glutathione biosynthetic process], in Kidney (PMID 28082111)
- dioscin inhibits the reaction [Doxorubicin results in decreased glutathione peroxidase activity], in Kidney (PMID 28082111)
- dioscin inhibits the reaction [Doxorubicin results in increased lipid catabolic process], in Kidney (PMID 28082111)
- dioscin inhibits the reaction [Doxorubicin results in increased reactive oxygen species biosynthetic process], in Kidney, Epithelial Cells, Cell Line (PMID 28082111)
- dioscin inhibits the reaction [Doxorubicin results in decreased superoxide dismutase activity], in Kidney (PMID 28082111)
